One subsystem of Haiman2020 - Full Kinase Regulatory Model of Erythrocyte Glycolysis (BioModels MODEL2012150001), a genome-scale metabolic model of an unnamed organism: 24 reactions.

- PFK (pfk_R0_c) + ATP <=> PFK-atp complex (pfk_R0_A_c) in the cytosol. pfk_R0-atp binding, no gene assigned.
- D-Fructose 6-phosphate + PFK-atp complex (pfk_R0_A_c) <=> PFK-atp-f6p complex in the cytosol. pfk_R0_A-f6p binding, no gene assigned.
- PFK-atp-f6p complex <=> ADP + D-Fructose 1,6-bisphosphate + H+ + PFK (pfk_R0_c) in the cytosol. pfk_R0_AF catalyzation, no gene assigned.
- PFK-atp-f6p-amp complex (pfk_R1_AF_c) <=> ADP + D-Fructose 1,6-bisphosphate + H+ + PFK-amp complex (pfk_R1_c) in the cytosol. pfk_R1_AF catalyzation, no gene assigned.
- PFK-atp-f6p-amp complex (pfk_R2_AF_c) <=> ADP + D-Fructose 1,6-bisphosphate + H+ + PFK-amp complex (pfk_R2_c) in the cytosol. pfk_R2_AF catalyzation, no gene assigned.
- PFK-atp-f6p-amp complex (pfk_R3_AF_c) <=> ADP + D-Fructose 1,6-bisphosphate + H+ + PFK-amp complex (pfk_R3_c) in the cytosol. pfk_R3_AF catalyzation, no gene assigned.
- PFK-atp-f6p-amp complex (pfk_R4_AF_c) <=> ADP + D-Fructose 1,6-bisphosphate + H+ + PFK-amp complex (pfk_R4_c) in the cytosol. pfk_R4_AF catalyzation, no gene assigned.
- AMP + PFK-amp complex (pfk_R3_c) <=> PFK-amp complex (pfk_R4_c) in the cytosol. pfk_R3-amp binding, no gene assigned.
- ATP + PFK-amp complex (pfk_R4_c) <=> PFK-atp-amp complex (pfk_R4_A_c) in the cytosol. pfk_R4-atp binding, no gene assigned.
- D-Fructose 6-phosphate + PFK-atp-amp complex (pfk_R4_A_c) <=> PFK-atp-f6p-amp complex (pfk_R4_AF_c) in the cytosol. pfk_R4_A-f6p binding, no gene assigned.
- AMP + PFK-amp complex (pfk_R2_c) <=> PFK-amp complex (pfk_R3_c) in the cytosol. pfk_R2-amp binding, no gene assigned.
- ATP + PFK-amp complex (pfk_R3_c) <=> PFK-atp-amp complex (pfk_R3_A_c) in the cytosol. pfk_R3-atp binding, no gene assigned.
- D-Fructose 6-phosphate + PFK-atp-amp complex (pfk_R3_A_c) <=> PFK-atp-f6p-amp complex (pfk_R3_AF_c) in the cytosol. pfk_R3_A-f6p binding, no gene assigned.
- AMP + PFK-amp complex (pfk_R1_c) <=> PFK-amp complex (pfk_R2_c) in the cytosol. pfk_R1-amp binding, no gene assigned.
- ATP + PFK-amp complex (pfk_R2_c) <=> PFK-atp-amp complex (pfk_R2_A_c) in the cytosol. pfk_R2-atp binding, no gene assigned.
- D-Fructose 6-phosphate + PFK-atp-amp complex (pfk_R2_A_c) <=> PFK-atp-f6p-amp complex (pfk_R2_AF_c) in the cytosol. pfk_R2_A-f6p binding, no gene assigned.
- AMP + PFK (pfk_R0_c) <=> PFK-amp complex (pfk_R1_c) in the cytosol. pfk_R0-amp binding, no gene assigned.
- ATP + PFK-amp complex (pfk_R1_c) <=> PFK-atp-amp complex (pfk_R1_A_c) in the cytosol. pfk_R1-atp binding, no gene assigned.
- D-Fructose 6-phosphate + PFK-atp-amp complex (pfk_R1_A_c) <=> PFK-atp-f6p-amp complex (pfk_R1_AF_c) in the cytosol. pfk_R1_A-f6p binding, no gene assigned.
- PFK (pfk_R0_c) <=> PFK (pfk_T0_c) in the cytosol. pfk_R0-pfk_T0 transition, no gene assigned.
- ATP + PFK (pfk_T0_c) <=> PFK-atp complex (pfk_T1_c) in the cytosol. pfk_T0-atp binding, no gene assigned.
- ATP + PFK-atp complex (pfk_T1_c) <=> PFK-atp complex (pfk_T2_c) in the cytosol. pfk_T1-atp binding, no gene assigned.
- ATP + PFK-atp complex (pfk_T2_c) <=> PFK-atp complex (pfk_T3_c) in the cytosol. pfk_T2-atp binding, no gene assigned.
- ATP + PFK-atp complex (pfk_T3_c) <=> PFK-atp complex (pfk_T4_c) in the cytosol. pfk_T3-atp binding, no gene assigned.

Subsystem: PFK enzyme module reactions